Organism: Homo sapiens

Steps (the source gives no order):

(1) Defective HLCS does not biotinylate 6xMCCC1:6xMCCC2
Biotin (Btn) acts as a coenzyme for 5 carboxylases that exist in their inactive apo forms. In the cytosol and mitochondrion, these apo carboxylases (apo-CBXs) are biotinylated to their active holo forms by the activity of biotin protein ligase (HCLS) (Ingaramo & Beckett 2012, Bailey et al. 2010, Hiratsuka et al. 1998). Methylcrotonoyl-CoA carboxylase, most likely functional as a dodecamer, composed of 6 Btn-containing alpha subunits (MCCC1) and six beta subunits (MCCC2), is shown here. Defects in HLCS causes holocarboxylase synthetase deficiency (HLCS deficiency aka early-onset multiple carboxylase deficiency; MIM:253270). HLCS deficiency is an autosomal recessive disorder whereby deficient HLCS activity results in reduced activity of all 5 carboxylases. Symptoms include metabolic acidosis, organic aciduria, lethargy, hypotonia, convulsions and dermatitis. Mutations in HCLS associated with HLCS deficiency include the compound heterozygote G261Vfs*20/L237P, D571N, R508W, G581S, V550M and L216R (Suzuki et al. 1994, Yang et al. 2000, Dupuis et al. 1996, Aoki et al, 1999, Yang et al. 2001, Morrone et al. 2002).
Failed reaction: it does not take place, and no products form. Normal inputs: 6 Btn + 6xMCCC1:6xMCCC2 + 6 ATP
Location: cytosol
Defective catalyst: HLCS mutants, lacking its normal biotin--[biotin carboxyl-carrier protein] ligase activity (EC 6.3.4.-)
Where:
  Btn = biotin
  6xMCCC1:6xMCCC2 = complex of 6 MCCC2, 6 MCCC1
  HLCS mutants = any of HLCS D571N, HLCS G261Vfs*20, HLCS G581S, HLCS L216R, HLCS L237P, HLCS R508W, HLCS V550M
  HLCS G261Vfs*20: with Replacement of residues 261 to 279 by VHCTRQSRTWFSPRLTRAR
Evidence (PubMed): 11185745, 10190325, 12124727, 7842009, 22123817, 11735028, 9630604, 8817339, 20153287

(2) Defective HLCS does not biotinylate PC:Mn2+
Biotin (Btn) acts as a coenzyme for 5 carboxylases that exist in their inactive apo forms. In the cytosol and mitochondrion, these apo carboxylases (apo-CBXs) are biotinylated to their active holo forms by the activity of biotin protein ligase (HCLS) (Ingaramo & Beckett 2012, Bailey et al. 2010, Hiratsuka et al. 1998). Homotetrameric pyruvate carboxylase (PC) with its manganese cofactor (4xPC:Mn2+) is shown here. Defects in HLCS causes holocarboxylase synthetase deficiency (HLCS deficiency aka early-onset multiple carboxylase deficiency; MIM:253270). HLCS deficiency is an autosomal recessive disorder whereby deficient HLCS activity results in reduced activity of all 5 carboxylases. Symptoms include metabolic acidosis, organic aciduria, lethargy, hypotonia, convulsions and dermatitis. Mutations in HCLS associated with HLCS deficiency include the compound heterozygote G261Vfs*20/L237P, D571N, R508W, G581S, V550M and L216R (Suzuki et al. 1994, Yang et al. 2000, Dupuis et al. 1996, Aoki et al, 1999, Yang et al. 2001, Morrone et al. 2002).
Failed reaction: it does not take place, and no products form. Normal inputs: 4 Btn + 4x(PC:Mn2+) + 4 ATP
Location: cytosol
Defective catalyst: HLCS mutants, lacking its normal biotin--[biotin carboxyl-carrier protein] ligase activity (EC 6.3.4.-)
Where:
  4x(PC:Mn2+) = complex of 4 Mn2+, 4 PC
Evidence (PubMed): 11185745, 10190325, 12124727, 7842009, 22123817, 11735028, 9630604, 8817339, 20153287

(3) Defective HLCS does not biotinylate 6x(PCCA:PCCB)
Biotin (Btn) acts as a coenzyme for 5 carboxylases that exist in their inactive apo forms. In the cytosol and mitochondrion, these apo carboxylases (apo-CBXs) are biotinylated to their active holo forms by the activity of biotin protein ligase (HCLS) (Ingaramo & Beckett 2012, Bailey et al. 2010, Hiratsuka et al. 1998). Propionyl-CoA carboxylase, most likely functional as a dodecamer, composed of six Btn-containing alpha subunits (PCCA) and six beta subunits (PCCB), is shown here. Defects in HLCS causes holocarboxylase synthetase deficiency (HLCS deficiency aka early-onset multiple carboxylase deficiency; MIM:253270). HLCS deficiency is an autosomal recessive disorder whereby deficient HLCS activity results in reduced activity of all 5 carboxylases. Symptoms include metabolic acidosis, organic aciduria, lethargy, hypotonia, convulsions and dermatitis. Mutations in HCLS associated with HLCS deficiency include the compound heterozygote G261Vfs*20/L237P, D571N, R508W, G581S, V550M and L216R (Suzuki et al. 1994, Yang et al. 2000, Dupuis et al. 1996, Aoki et al, 1999, Yang et al. 2001, Morrone et al. 2002).
Failed reaction: it does not take place, and no products form. Normal inputs: 6 Btn + 6 ATP + 6x(PCCA:PCCB)
Location: cytosol
Defective catalyst: HLCS mutants, lacking its normal biotin--[biotin carboxyl-carrier protein] ligase activity (EC 6.3.4.-)
Where:
  6x(PCCA:PCCB) = complex of 6 PCCA:PCCB
  PCCA:PCCB = complex of PCCB, PCCA
Evidence (PubMed): 11185745, 10190325, 12124727, 7842009, 22123817, 11735028, 9630604, 8817339, 20153287

(4) Defective HLCS does not biotinylate ACACA:Mn2+
Biotin (Btn) acts as a coenzyme for 5 carboxylases that exist in their inactive apo forms. In the cytosol and mitochondrion, these apo carboxylases (apo-CBXs) are biotinylated to their active holo forms by the activity of biotin protein ligase (HCLS) (Ingaramo & Beckett 2012, Bailey et al. 2010, Hiratsuka et al. 1998). Acetyl CoA carboxylase 1 with its manganese cofactor (ACACA:Mn2+) is shown here. Defects in HLCS causes holocarboxylase synthetase deficiency (HLCS deficiency aka early-onset multiple carboxylase deficiency; MIM:253270). HLCS deficiency is an autosomal recessive disorder whereby deficient HLCS activity results in reduced activity of all 5 carboxylases. Symptoms include metabolic acidosis, organic aciduria, lethargy, hypotonia, convulsions and dermatitis. Mutations in HCLS associated with HLCS deficiency include the compound heterozygote G261Vfs*20/L237P, D571N, R508W, G581S, V550M and L216R (Suzuki et al. 1994, Yang et al. 2000, Dupuis et al. 1996, Aoki et al, 1999, Yang et al. 2001, Morrone et al. 2002).
Failed reaction: it does not take place, and no products form. Normal inputs: Btn + ACACA:2Mn2+ + ATP
Location: cytosol
Defective catalyst: HLCS mutants, lacking its normal biotin--[biotin carboxyl-carrier protein] ligase activity (EC 6.3.4.-)
Where:
  ACACA:2Mn2+ = complex of ACACA, 2 Mn2+
Evidence (PubMed): 11185745, 10190325, 12124727, 7842009, 22123817, 11735028, 9630604, 8817339, 20153287

Participating genes (7): ACACA, HLCS, MCCC1, MCCC2, PC, PCCA, PCCB

These steps make up the pathway: Defective HLCS causes multiple carboxylase deficiency
Reactome R-HSA-3371599

Part of: Defects in biotin (Btn) metabolism

Defects in HLCS causes holocarboxylase synthetase deficiency (HLCS deficiency aka early onset multiple carboxylase deficiency; MIM:253270). HLCS deficiency is an autosomal recessive disorder whereby deficient HLCS activity results in reduced activity of all five biotin-dependent carboxylases. Symptoms include metabolic acidosis, organic aciduria, lethargy, hypotonia, convulsions and dermatitis (Suzuki et al. 2005). Patients can present symptoms shortly after birth to up to early childhood and will be prescribed oral biotin supplements, typically 10-20 mg daily. Two classes of HLCS deficiency have been reported depending on whether patients respond to biotin therapy. Most patients respond favourably to treatment and show complete reversal of biochemical and clinical symptoms (Morrone et al. 2002, Dupuis et al. 1999). Here mutations in the HLCS active site cause a reduced affinity for biotin that can be overcome by pharmacological doses of the vitamin (Pendini et al. 2008). Patients who display incomplete responsiveness to biotin therapy have a poor long-term prognosis (Bailey et al. 2008). Here mutations that reside outside of the enzyme's active site have no effect on biotin binding but do compromise the protein-protein interaction between the HLCS and its substrates, resulting in reduced biotinylation of all five carboxylases thus reducing their enzymatic activity (Mayende et al. 2012).
Evidence (PubMed): 18429047, 12124727, 18442489, 16134170, 21894551, 10068510